Glycine biosynthesis in Actinobacillus pleuropneumoniae serotype 7 (strain AP76)

Class: Amino-acid biosynthesis

Sub-pathway: glycine from L-serine
Step 1 of 1: Serine hydroxymethyltransferase, gene glyA (APP7_0213), UniProt B3H053, EC 2.1.2.1
  (6R)-5,10-methylene-5,6,7,8-tetrahydrofolate + glycine + H2O = (6S)-5,6,7,8-tetrahydrofolate + L-serine [RHEA:15481]
  Cofactors: pyridoxal 5'-phosphate
  Location: Cytoplasm
  Evidence for the pathway: by sequence model
